Curated chemical-gene interactions, Comparative Toxicogenomics Database
Organism: Homo sapiens

Effects on cell and tissue processes:
- [aristolochic acid I affects cellular metabolic process] which results in decreased abundance of the compound, in Kidney, Cell Line (PMID 33212167)

Compound: pepsinostreptin (MeSH C035121)
